Organism: Mus musculus

Ligands in cell-cell communication lists:
1. GABA (made or released through Gad1+Gad2+Slc32a1): listed by NeuronChatDB; Neurotransmitter
2. Nptn (Neuroplastin): listed by NicheNet v1; predicted
3. gamma-Aminobutyric acid: listed by MEBOCOST; metabolite receptor; PMID 33594062

Receptor: Gabrb2
Protein name: Gamma-aminobutyric acid receptor subunit beta-2